Nav3 (MGI:MGI:2183703)
Organism: Mus musculus
Type: Gene Ontology causal activity model

Other statements:
- Nav3 (located in nuclear envelope) [direct assay: PMID 12062803]
- Nav3 (located in nucleus) [direct assay: PMID 12062803]